SLC25A10: innate immunity interactions
Curated in InnateDB. Organism: Homo sapiens.

- ADRB2 interacts with SLC25A10 (physical association). coimmunoprecipitation, epithelial cell, embryonic kidney cell line, PMID 23798571; affinity chromatography technology, PMID 23798571
- EZH2 interacts with SLC25A10 (physical association). anti bait coimmunoprecipitation, epithelial cell, prostate gland, PMID 24457600; affinity chromatography technology, PMID 24457600
- RNF2 interacts with SLC25A10 (physical association). anti bait coimmunoprecipitation, epithelial cell, prostate gland, PMID 24457600